nLc7Cer (cpd21555) in ModelSEED biochemistry

KEGG G00068

Formed in:
- UDP-N-acetylglucosamine + nLc6Cer <=> UDP + nLc7Cer (rxn39568)
Consumed in:
- UDP-galactose + nLc7Cer <=> UDP + nLc8Cer (rxn39606)